Lipopolysaccharide Biosynthesis / Recycling in Escherichia coli O139:H28 str. E24377A
Subsystem of iEcE24377_1341, a genome-scale metabolic model of Escherichia coli O139:H28 str. E24377A. It holds 56 reactions and 43 genes.

1. Core oligosaccharide lipid A transport via ABC system (periplasm)
   ATP [cytosol] + Core oligosaccharide lipid A [cytosol] + H2O [cytosol] → ADP [cytosol] + Core oligosaccharide lipid A [periplasm] + H+ [cytosol] + Phosphate [cytosol]
   Genes: msbA [EcE24377A_1012]

2. Lipid A core kinase (periplasm)
   Core oligosaccharide lipid A + Undecaprenyl diphosphate → Core oligosaccharide lipid A diphosphate + Undecaprenyl phosphate  (periplasm)
   Genes: EcE24377A_2472

3. Core oligosaccharide lipid A diphosphate transport via ABC system (periplasm to extracellular)
   ATP [cytosol] + Core oligosaccharide lipid A diphosphate [periplasm] + H2O [cytosol] → ADP [cytosol] + Core oligosaccharide lipid A diphosphate [extracellular space] + H+ [cytosol] + Phosphate [cytosol]
   Genes: lptA [EcE24377A_3688] and lptB [EcE24377A_3689] and EcE24377A_3687 and EcE24377A_4834 and EcE24377A_4835

4. Undecaprenyl phosphate transport (cytoplasm to periplasm)
   Undecaprenyl phosphate [periplasm] → Undecaprenyl phosphate [cytosol]

5. Undecaprenyl phosphate-L-Ara4FN transferase
   Undecaprenyl phosphate + Uridine 5''-diphospho-{beta}-4-deoxy-4-formamido-L-arabinose → Undecaprenyl phosphate-4-amino-4-formyl-L-arabinose + UDP  (cytosol)
   Genes: arnC [EcE24377A_2549]

6. Undecaprenyl phosphate-L-Ara4FN formylase
   H2O + Undecaprenyl phosphate-4-amino-4-formyl-L-arabinose → Formate + Undecaprenyl phosphate-4-amino-4-deoxy-L-arabinose  (cytosol)
   Genes: EcE24377A_2551

7. Transport (cytoplasm to periplasm)
   Undecaprenyl phosphate-4-amino-4-deoxy-L-arabinose [cytosol] → Undecaprenyl phosphate-4-amino-4-deoxy-L-arabinose [periplasm]
   Genes: EcE24377A_2553 and EcE24377A_2555

8. 4-amino-4-deoxy-L-arabinotransferase (LPS lipid A modification, periplasmic face of membrane))
   Core oligosaccharide lipid A + Undecaprenyl phosphate-4-amino-4-deoxy-L-arabinose → 4-Amino-4-deoxy-L-arabinose modified core oligosaccharide lipid A + Undecaprenyl phosphate  (periplasm)
   Genes: arnT [EcE24377A_2552]

9. Arabinose modified core oligosaccharide lipid A transport via ABC system (periplasm to extracellular)
   4-Amino-4-deoxy-L-arabinose modified core oligosaccharide lipid A [periplasm] + ATP [cytosol] + H2O [cytosol] → 4-Amino-4-deoxy-L-arabinose modified core oligosaccharide lipid A [extracellular space] + ADP [cytosol] + H+ [cytosol] + Phosphate [cytosol]
   Genes: lptA [EcE24377A_3688] and lptB [EcE24377A_3689] and EcE24377A_3687 and EcE24377A_4834 and EcE24377A_4835

10. Core oligosaccharide lipid A transport via ABC system (periplasm to extracellular)
   ATP [cytosol] + Core oligosaccharide lipid A [periplasm] + H2O [cytosol] → ADP [cytosol] + Core oligosaccharide lipid A [extracellular space] + H+ [cytosol] + Phosphate [cytosol]
   Genes: lptA [EcE24377A_3688] and lptB [EcE24377A_3689] and EcE24377A_3687 and EcE24377A_4834 and EcE24377A_4835

11. Core oligosaccharide lipid A:hexadecanoate transferase (n-C16:0) (extracellular membrane)
   Core oligosaccharide lipid A + H+ + Hexadecanoate (n-C16:0) → H2O + Hepta-acylated core oligosaccharide lipid A (E. coli)  (extracellular space)
   Genes: pagP [EcE24377A_0647]

12. Enterobacterial common antigen (x4) core oligosaccharide lipid A transport via ABC system (periplasm to extracellular)
   ATP [cytosol] + (enterobacterial common antigen)x4 core oligosaccharide lipid A [periplasm] + H2O [cytosol] → ADP [cytosol] + (enterobacterial common antigen)x4 core oligosaccharide lipid A [extracellular space] + H+ [cytosol] + Phosphate [cytosol]
   Genes: lptA [EcE24377A_3688] and lptB [EcE24377A_3689] and EcE24377A_3687 and EcE24377A_4834 and EcE24377A_4835

13. Enterobacterial common antigen transferase (flippase, cytoplasm to periplasm)
   Undecaprenyl-diphospho N-acetylglucosamine-N-acetylmannosaminuronate-N-acetamido-4,6-dideoxy-D-galactose [cytosol] → Undecaprenyl-diphospho N-acetylglucosamine-N-acetylmannosaminuronate-N-acetamido-4,6-dideoxy-D-galactose [periplasm]
   Genes: EcE24377A_4304

14. Enterobacterial common antigen polymerase (periplasm)
   2 Undecaprenyl-diphospho N-acetylglucosamine-N-acetylmannosaminuronate-N-acetamido-4,6-dideoxy-D-galactose → (enterobacterial common antigen)x2 undecaprenyl-diphosphate + H+ + Undecaprenyl diphosphate  (periplasm)
   Genes: wzyE [EcE24377A_4306] and EcE24377A_4296

15. Enterobacterial common antigen polymerase (periplasm)
   (enterobacterial common antigen)x2 undecaprenyl-diphosphate + Undecaprenyl-diphospho N-acetylglucosamine-N-acetylmannosaminuronate-N-acetamido-4,6-dideoxy-D-galactose → (enterobacterial common antigen)x3 undecaprenyl-diphosphate + H+ + Undecaprenyl diphosphate  (periplasm)
   Genes: wzyE [EcE24377A_4306] and EcE24377A_4296

16. Enterobacterial common antigen polymerase (periplasm)
   (enterobacterial common antigen)x3 undecaprenyl-diphosphate + Undecaprenyl-diphospho N-acetylglucosamine-N-acetylmannosaminuronate-N-acetamido-4,6-dideoxy-D-galactose → (enterobacterial common antigen)x4 undecaprenyl-diphosphate + H+ + Undecaprenyl diphosphate  (periplasm)
   Genes: wzyE [EcE24377A_4306] and EcE24377A_4296

17. Glucosyltransferase I (LPS core synthesis)
   Inner core oligosaccharide lipid A (E coli) + UDPglucose → Glucosyl-inner core oligosaccharide lipid A + H+ + UDP  (cytosol)
   Genes: rfaG [EcE24377A_4132]

18. KDO(2)-lipid IV A transport via ABC system (periplasm to extracellular)
   ATP [cytosol] + H2O [cytosol] + KDO(2)-lipid IV(A) [periplasm] → ADP [cytosol] + H+ [cytosol] + KDO(2)-lipid IV(A) [extracellular space] + Phosphate [cytosol]
   Genes: lptA [EcE24377A_3688] and lptB [EcE24377A_3689] and EcE24377A_3687 and EcE24377A_4834 and EcE24377A_4835

19. 3-deoxy -D-manno-octulosonic -acid 8-phosphate synthase, EC 2.5.1.55
   D-Arabinose 5-phosphate + H2O + Phosphoenolpyruvate → 3-Deoxy-D-manno-octulosonate 8-phosphate + Phosphate  (cytosol)
   Genes: kdsA [EcE24377A_1363]

20. 3-deoxy-manno-octulosonate-8-phosphatase, EC 3.1.3.45
   H2O + 3-Deoxy-D-manno-octulosonate 8-phosphate → 3-Deoxy-D-manno-2-octulosonate + Phosphate  (cytosol)
   Genes: kdsC [EcE24377A_3686]

21. 3-deoxy-manno-octulosonate cytidylyltransferase, EC 2.7.7.38
   CTP + 3-Deoxy-D-manno-2-octulosonate → CMP-3-deoxy-D-manno-octulosonate + Diphosphate  (cytosol)
   Genes: kdsB [EcE24377A_1016]

22. 3-deoxy-D-manno-octulosonic acid transferase, EC 2.4.99.12
   CMP-3-deoxy-D-manno-octulosonate + 2,3,2'3'-Tetrakis(beta-hydroxymyristoyl)-D-glucosaminyl-1,6-beta-D-glucosamine 1,4'-bisphosphate → CMP + H+ + KDO-lipid IV(A)  (cytosol)
   Genes: waaA [EcE24377A_4134]

23. 3-deoxy-D-manno-octulosonic acid transferase, EC 2.4.99.13
   CMP-3-deoxy-D-manno-octulosonate + KDO-lipid IV(A) → CMP + H+ + KDO(2)-lipid IV(A)  (cytosol)
   Genes: waaA [EcE24377A_4134]

24. Endotoxin Synthesis (lauroyl transferase), EC 2.3.1.241
   Dodecanoyl-ACP (n-C12:0ACP) + KDO(2)-lipid IV(A) → Acyl carrier protein + KDO(2)-lipid IV(A) with laurate  (cytosol)
   Genes: htrB [EcE24377A_1176]

25. UDP-N-acetylglucosamine acyltransferase, EC 2.3.1.129
   (R)-3-Hydroxytetradecanoyl-[acyl-carrier protein] + UDP-N-acetyl-D-glucosamine ⇌ Acyl carrier protein + UDP-3-O-(3-hydroxytetradecanoyl)-N-acetylglucosamine  (cytosol)
   Genes: acpP [EcE24377A_1215] and lpxA [EcE24377A_0185]

26. UDP-3-O-acetylglucosamine deacetylase, EC 3.5.1.108
   H2O + UDP-3-O-(3-hydroxytetradecanoyl)-N-acetylglucosamine → Acetate + UDP-3-O-(3-hydroxytetradecanoyl)-D-glucosamine  (cytosol)
   Genes: lpxC [EcE24377A_0098]

27. UDP-3-O-(3-hydroxymyristoyl)glucosamine acyltransferase, EC 2.3.1.191
   (R)-3-Hydroxytetradecanoyl-[acyl-carrier protein] + UDP-3-O-(3-hydroxytetradecanoyl)-D-glucosamine → Acyl carrier protein + H+ + UDP-2,3-bis(3-hydroxytetradecanoyl)glucosamine  (cytosol)
   Genes: lpxD [EcE24377A_0183]

28. Lipid A disaccaride synthase, EC 2.4.1.182
   2,3-Bis(3-hydroxytetradecanoyl)-beta-D-glucosaminyl 1-phosphate + UDP-2,3-bis(3-hydroxytetradecanoyl)glucosamine → H+ + Lipid A Disaccharide + UDP  (cytosol)
   Genes: lpxB [EcE24377A_0186]

29. Tetraacyldisaccharide 4'kinase, EC 2.7.1.130
   ATP + Lipid A Disaccharide → ADP + H+ + 2,3,2'3'-Tetrakis(beta-hydroxymyristoyl)-D-glucosaminyl-1,6-beta-D-glucosamine 1,4'-bisphosphate  (cytosol)
   Genes: lpxK [EcE24377A_1013]

30. UDP-sugar hydrolase, EC 3.6.1.54
   H2O + UDP-2,3-bis(3-hydroxytetradecanoyl)glucosamine → 2 H+ + 2,3-Bis(3-hydroxytetradecanoyl)-beta-D-glucosaminyl 1-phosphate + UMP  (cytosol)
   Genes: lpxH [EcE24377A_0563]

31. Endotoxin Synthesis (myristoyl transferase), EC 2.3.1.243
   KDO(2)-lipid IV(A) with laurate + Myristoyl-ACP (n-C14:0ACP) → Acyl carrier protein + KDO(2)-lipid (A)  (cytosol)
   Genes: msbB1 [EcE24377A_2085]

32. Heptosyltransferase I (LPS core synthesis), EC 2.4
   ADP-L-glycero-D-manno-heptose + KDO(2)-lipid (A) → ADP + H+ + Heptosyl-kdo2-lipidA  (cytosol)
   Genes: rfaC [EcE24377A_4124]

33. Heptosyltransferase II (LPS core synthesis), EC 2
   ADP-L-glycero-D-manno-heptose + Heptosyl-kdo2-lipidA → ADP + H+ + Heptosyl-heptosyl-kdo2-lipidA  (cytosol)
   Genes: rfaF [EcE24377A_4123]

34. LPS heptose kinase I (LPS core synthesis)
   ATP + Heptosyl-heptosyl-kdo2-lipidA → ADP + H+ + Phospho-heptosyl-heptosyl-kdo2-lipidA  (cytosol)
   Genes: rfaP [EcE24377A_4131]

35. Heptosyltransferase III (LPS core synthesis)
   ADP-L-glycero-D-manno-heptose + Phospho-heptosyl-heptosyl-kdo2-lipidA → ADP + H+ + Heptosyl-phospho-heptosyl-heptosyl-kdo2-lipidA  (cytosol)
   Genes: rfaQ [EcE24377A_4133]

36. Lipid A transport via ABC system (periplasm)
   ATP [cytosol] + H2O [cytosol] + KDO(2)-lipid (A) [cytosol] → ADP [cytosol] + H+ [cytosol] + KDO(2)-lipid (A) [periplasm] + Phosphate [cytosol]
   Genes: msbA [EcE24377A_1012]

37. Lipid A transport via ABC system (periplasm to extracellular)
   ATP [cytosol] + H2O [cytosol] + KDO(2)-lipid (A) [periplasm] → ADP [cytosol] + H+ [cytosol] + KDO(2)-lipid (A) [extracellular space] + Phosphate [cytosol]
   Genes: lptA [EcE24377A_3688] and lptB [EcE24377A_3689] and EcE24377A_3687 and EcE24377A_4834 and EcE24377A_4835

38. Lipid A:hexadecanoate transferase (n-C16:0) (extracellular membrane)
   H+ + Hexadecanoate (n-C16:0) + KDO(2)-lipid (A) → H2O + Hepta-acylated KDO(2)-lipid (A)  (extracellular space)
   Genes: pagP [EcE24377A_0647]

39. Phosphoethanolamine transferase (c-C16:1)
   KDO(2)-lipid (A) + Phosphatidylethanolamine (dihexadec-9enoyl, n-C16:1) → 1,2-Diacyl-sn-glycerol (dihexadec-9-enoyl, n-C16:1) + Phosphoethanolamine KDO(2)-lipid (A)  (periplasm)
   Genes: EcE24377A_4041

40. Phosphoethanolamine lipid A transport via ABC system (periplasm to extracellular)
   ATP [cytosol] + Phosphoethanolamine KDO(2)-lipid (A) [periplasm] + H2O [cytosol] → ADP [cytosol] + Phosphoethanolamine KDO(2)-lipid (A) [extracellular space] + H+ [cytosol] + Phosphate [cytosol]
   Genes: lptA [EcE24377A_3688] and lptB [EcE24377A_3689] and EcE24377A_3687 and EcE24377A_4834 and EcE24377A_4835

41. Phosphoethanolamine transferase (c-C16:1)
   KDO(2)-lipid (A) + Phosphatidylethanolamine (dioctadec-11-enoyl, n-C18:1) → 1,2-Diacyl-sn-glycerol (dioctadec-11-enoyl, n-C18:1) + Phosphoethanolamine KDO(2)-lipid (A)  (periplasm)
   Genes: EcE24377A_4041

42. Endotoxin Synthesis (palmitoleoyl ACP)
   Cis-hexadec-9-enoyl-[acyl-carrier protein] (n-C16:1) + KDO(2)-lipid IV(A) → Acyl carrier protein + KDO(2)-lipid IV(A) with palmitoleoyl  (cytosol)
   Genes: EcE24377A_2666

43. Endotoxin Synthesis (myristoyl transferase)
   KDO(2)-lipid IV(A) with palmitoleoyl + Myristoyl-ACP (n-C14:0ACP) → Acyl carrier protein + Cold adapted KDO(2)-lipid (A)  (cytosol)
   Genes: msbB1 [EcE24377A_2085]

44. Lipid (cold) A transport via ABC system (periplasm)
   ATP [cytosol] + H2O [cytosol] + Cold adapted KDO(2)-lipid (A) [cytosol] → ADP [cytosol] + H+ [cytosol] + Cold adapted KDO(2)-lipid (A) [periplasm] + Phosphate [cytosol]
   Genes: msbA [EcE24377A_1012]

45. Cold lipid A transport via ABC system (periplasm to extracellular)
   ATP [cytosol] + H2O [cytosol] + Cold adapted KDO(2)-lipid (A) [periplasm] → ADP [cytosol] + H+ [cytosol] + Cold adapted KDO(2)-lipid (A) [extracellular space] + Phosphate [cytosol]
   Genes: lptA [EcE24377A_3688] and lptB [EcE24377A_3689] and EcE24377A_3687 and EcE24377A_4834 and EcE24377A_4835

46. O16 antigen (x4) core oligosaccharide lipid A transport via ABC system (periplasm to extracellular)
   ATP [cytosol] + H2O [cytosol] + (O16 antigen)x4 core oligosaccharide lipid A [periplasm] → ADP [cytosol] + H+ [cytosol] + (O16 antigen)x4 core oligosaccharide lipid A [extracellular space] + Phosphate [cytosol]
   Genes: lptA [EcE24377A_3688] and lptB [EcE24377A_3689] and EcE24377A_3687 and EcE24377A_4834 and EcE24377A_4835

47. Rhamanosyl-N-acetylglucosamyl-undecaprenyl diphosphate O-acetyltransferase (LPS O16 antigen biosynthesis)
   Acetyl-CoA + Rhamanosyl-N-acetylglucosamyl-undecaprenyl diphosphate → O-acetyl-rhamanosyl-N-acetylglucosamyl-undecaprenyl diphosphate + Coenzyme A  (cytosol)
   Genes: wbbJ

48. Glucosyltransferase II (LPS O16 antigen biosynthesis)
   Galactofuranosyl-glucosyl-O-acetyl-rhamanosyl-N-acetylglucosamyl-undecaprenyl diphosphate + UDPglucose → H+ + O16 antigen undecaprenyl diphosphate + UDP  (cytosol)

49. Sedoheptulose 7-phosphate isomerase, EC 5.3.1.28
   Sedoheptulose 7-phosphate → D-Glycero-D-manno-heptose 7-phosphate  (cytosol)
   Genes: gmhA [EcE24377A_0254]

50. D-glycero-D-manno-heptose 7-phosphate kinase
   ATP + D-Glycero-D-manno-heptose 7-phosphate → ADP + D-Glycero-D-manno-heptose 1,7-bisphosphate + H+  (cytosol)
   Genes: hldE [EcE24377A_3515]

51. D-glycero-D-manno-heptose 1,7-bisphosphate phosphatase
   D-Glycero-D-manno-heptose 1,7-bisphosphate + H2O → D-Glycero-D-manno-heptose 1-phosphate + Phosphate  (cytosol)
   Genes: EcE24377A_0207

52. D-glycero-D-manno-hepose 1-phosphate adenyltransferase, EC 2.7.7.70
   ATP + D-Glycero-D-manno-heptose 1-phosphate + H+ → ADP-D-glycero-D-manno-heptose + Diphosphate  (cytosol)
   Genes: hldE [EcE24377A_3515]

53. ADP-D-glycero-D-manno-heptose epimerase, EC 5.1.3.20
   ADP-D-glycero-D-manno-heptose → ADP-L-glycero-D-manno-heptose  (cytosol)
   Genes: rfaD [EcE24377A_4122]

54. UDP-glucuronate C-4'' decarboxylase, EC 1.1.1.305
   Nicotinamide adenine dinucleotide + UDP-D-glucuronate → CO2 + Nicotinamide adenine dinucleotide - reduced + UDP-4-keto-pyranose  (cytosol)
   Genes: arnA [EcE24377A_2550]

55. UDP-4''-ketopentose:UDP-4-amino-4-deoxy-L-arabinose aminotransferase, EC 2.6.1.87
   L-Glutamate + UDP-4-keto-pyranose ⇌ 2-Oxoglutarate + Uridine 5''-diphospho-{beta}-4-deoxy-4-amino-L-arabinose  (cytosol)
   Genes: arnB [EcE24377A_2548]

56. UDP-L-Ara4N formyltransferase, EC 2.1.2.13
   10-Formyltetrahydrofolate + Uridine 5''-diphospho-{beta}-4-deoxy-4-amino-L-arabinose → H+ + 5,6,7,8-Tetrahydrofolate + Uridine 5''-diphospho-{beta}-4-deoxy-4-formamido-L-arabinose  (cytosol)
   Genes: arnA [EcE24377A_2550]